4-phenyl-2-propionamidotetraline
organism not stated, Comparative Toxicogenomics Database, MeSH C114459

Interactions in context:
- 4-phenyl-2-propionamidotetraline binds to and results in decreased activity of MTNR1B protein (PMID 14521627)
